Lubabegron fumarate (USAN)
KEGG drug D10645

## Properties
- Formula: (C29H29N3O3S)2. C4H4O4
- Exact mass: 1114.3969
- Mol weight: 1115.3199

## Efficacy
- Veterinary

## Comment
- Reduces environmental gas emissions per unit of beef yield
- Chemical structure group: DG01841

## Cross-references
- CAS: 391926-19-5
- PubChem: 254741606
